SHC-GRB2 complex
Homo sapiens, CORUM

Bcr-Abl proteins induce the formation of a complex between tyrosine phosphorylated Shc and Grb2. Co-precipitation analysed in R1-p185, R1-p210 and in Ph(+) leucemic cell lines. No co-precipitation seen in parental R1 cells.

Functions: signaling
Disease: Chimeric bcr-abl oncogene is involved in Philadelphia chromosome positive (Ph+) chronic myelogenous leukemia (CML) and acute lymphoblastic leukemia (Ph+ ALL).
Cell line: K562 cell line, SUP-BI5 cell line
Purification: anti bait coimmunoprecipitation
Reference: PMID 8112292

Subunits (2):
- GRB2 (growth factor receptor bound protein 2): Growth factor receptor-bound protein 2
- SHC1 (SHC adaptor protein 1): SHC-transforming protein 1
